sorgoleone biosynthesis

Organisms with evidence: Sorghum bicolor
Source: PlantCyc 17.0

Steps:
1. palmitoyl-CoA + 2 ferrocytochrome b5 + dioxygen + 2 H+ => palmitoleoyl-CoA + 2 ferricytochrome b5 + 2 H2O (EC 1.14.19.1; RXN-10664)
   enzyme: palmitoyl-CoA 9-desaturase [Sorghum bicolor], encoded by DES1; evidence: PMID 17178719, 2674136. Note: Sorghum bicolor contains three desaturase enzymes, named DES1, DES2 and DES3, that are involved in the biosynthesis of the allelopathic compound sorgoleone. The three genes were cloned from an expressed sequence tag (EST) library prepared from isolated root hairs. Quantitative real-time RT-PCR analyses showed that these three genes were preferentially expressed in sorghum root hairs, the location of sorgoleone production. The activities of the three genes were analyzed by heterologous expression in Saccharomyces cerevisiae, followed by profiling of fatty acid compositions. Expression of DES1 in yeast cells yielded no additional peaks, most likely due to the fact that yeast posseses a native stearoyl-CoA 9-desaturase that is capable of catalyzing the conversion of palmitoyl-CoA to palmitoleoyl-CoA.
2. palmitoleoyl-CoA + dioxygen + 2 ferrocytochrome b5 + 2 H+ => (9Z,12Z)-hexadeca-9,12-dienoyl-CoA + 2 H2O + 2 ferricytochrome b5 (EC 1.14.19.6; RXN-9616)
   enzyme: palmitoleic acid delta 12 desaturase [Sorghum bicolor], encoded by sbDES2; evidence: PMID 17178719. Note: Sorghum bicolor contains three desaturase enzymes, named DES1, DES2 and DES3, that are involved in the biosynthesis of the allelopathic compound sorgoleone. The three genes were cloned from an expressed sequence tag (EST) library prepared from isolated root hairs. Quantitative real-time RT-PCR analyses showed that these three genes were preferentially expressed in sorghum root hairs, the location of sorgoleone production. The activities of the three genes were analyzed by heterologous expression in Saccharomyces cerevisiae, followed by profiling of fatty acid compositions. DES2 is specific for palmitoleate, and could not accept oleate as a substrate.
3. (9Z,12Z)-hexadeca-9,12-dienoyl-CoA + dioxygen + a ferrocytochrome b5 + H+ => (9Z,12Z,15Z)-hexadeca-9,12,15-trienoyl-CoA + H2O + a ferricytochrome b5 (EC 1.14.19.13; RXN-9617)
   enzyme: 9,12-cis-hexadecadienoic acid delta 15 desaturase [Sorghum bicolor], encoded by sbDES3; evidence: PMID 17178719. Note: Sorghum bicolor contains three desaturase enzymes, named DES1, DES2 and DES3, that are involved in the biosynthesis of the allelopathic compound sorgoleone. The three genes were cloned from an expressed sequence tag (EST) library prepared from isolated root hairs. Quantitative real-time RT-PCR analyses showed that these three genes were preferentially expressed in sorghum root hairs, the location of sorgoleone production. The activities of the three genes were analyzed by heterologous expression in Saccharomyces cerevisiae, followed by profiling of fatty acid compositions. DES3 is a novel 15-desaturase. When acting on linoleoyl-CoA (18:2 Δ9,12) it converts it to α-linolenoyl-CoA (18:3 Δ9,12,15). However, when acting on the 16-carbon long (9Z,12Z)-hexadeca-9,12-dienoyl-CoA, the enzyme generated (9Z,12Z,15Z)-hexadeca-9,12,15-trienoyl-CoA, a unique fatty acid with a terminal double bond. DES3 is the only currently known desaturase capable of introducing a terminal double bond in a faty acid.
4. H+ + (9Z,12Z,15Z)-hexadeca-9,12,15-trienoyl-CoA + malonyl-CoA => 5-pentadecatrienyl resorcinol + coenzyme A + CO2 (EC 2.3.1; RXN-9618)
   enzyme: 5-pentadecatrienylresorcinol synthase [Sorghum bicolor], encoded by ARS1, ARS2; evidence: PMID 20348430. Note: There are two functional genes in the sorghum genome encoding alkylresorcinol synthases, ARS1 and ARS2. ARS1 and ARS2 were heterologously expressed in E. coli. In vitro enzyme assay of the recombinant proteins indicated that both proteins acted with the physiological substrates hexadecatrienoyl-CoA (C16:3Δ9,12,15) and malonyl-CoA. It is noteworthy that maximum in vitro enzyme activity was observed with myristoyl-CoA (C14:0) and palmitoleoyl-CoA (C16:1Δ9) for ARS1 and ARS2, respectively. Benzoyl-CoA, isovaleryl-CoA or isobutyryl-CoA could not replace malonyl-CoA in the condensation reaction. A complete correlation between RNAi silencing of ARS1 or ARS2 with the reduction of sorgoleone accumulation level was found in transgenic RNAi plants, indicating the physiological role of ARS1 and ARS2 in sorgoleone biosynthesis. Both ARS1 and ARS2 were found preferentially expressed in sorghum root hair cells, where sorgoleone is predominantly detected.
5. S-adenosyl-L-methionine + 5-pentadecatrienyl resorcinol => H+ + 5-pentadecatrienyl resorcinol-3-methyl ether + S-adenosyl-L-homocysteine (EC 2.1.1; RXN-9619)
   enzyme: 5-n-alk(en)ylresorcinol O-methyltransferase [Sorghum bicolor], encoded by sbOMT3
6. 5-pentadecatrienyl resorcinol-3-methyl ether + dioxygen + a reduced [NADPH-hemoprotein reductase] => dihydrosorgoleone + H2O + an oxidized [NADPH-hemoprotein reductase] (EC 1.14.14; RXN-9620)
   no enzyme is linked to this step in the database
7. dihydrosorgoleone + a methylated methyl acceptor => methoxydihydrosorgoleone + a demethylated methyl acceptor (EC 2.1.1; RXN-11378)
   no enzyme is linked to this step in the database
8. dihydrosorgoleone + dioxygen => sorgoleone + H2O + H+ (RXN-9621; spontaneous)
   follows step 6

Genes (6): DES1, sbDES2, sbDES3, ARS1, ARS2, sbOMT3

Identifier: PWY-5987
Pathway class: Quinone Secondary Metabolite Biosynthesis
Expected taxonomic range: Sorghum
References: PMID 12771136, 17998204, 17178719, 20348430

Summary:
Sorgoleone is an allelochemical compound synthesized by sorghum root hairs. Allelochemicals produced by one plant species inhibit the growth of another. The allelopathy of sorghum was first observed from reduced growth of other crop species when grown in rotation with sorghum. Labeling studies suggested the involvement of a polyketide pathway, by a polyketide synthase, in forming the quinone head of sorgoleone and attaching the fatty acid tail [PMID 12771136]. The enzyme catalyzing this condensation reaction, alkylresorcinol synthase, has been recently characterized [PMID 20348430]. The sorgoleone fatty acid tail has an unusual terminal double bond introduced by a novel desaturase [PMID 17178719]. The reduced form of sorgoleone, dihydrosogoleone, is rapidly oxidized to the highly phytotoxic sorgoleone upon exudation into the soil.
